Hearing and Vision Proteins (part 1 of 2)
Signalling map from SPIKE. Organism: Homo sapiens.
The genes related to Usher syndrome may shed light on proteins that play important roles in normal hearing, as well as in vision. Those proteins function in the development and maintenance of hair cells, the sensory cells in the inner ear, as well as in determining the structure and function of the sensory cells in the retina, the rods and cones. In some cases, the exact role of these genes in hearing and vision is unknown. Most of the mutations responsible for Usher syndrome lead to a loss of hair cells in the inner ear and a gradual loss of rods and cones in the retina. Mutations in Usher (USH) genes cause degeneration of these sensory cells, leading to visual and acoustic-vestibular deficits in humans. Several of the affected genes involved in Usher syndrome have been identified, including MY07A, USH1C, CDH23, PCDH15, SANS and others. In addition, many other proteins, not related to USH, are known to be expressed and to have roles in the ear as well as in the eye. These genes are implicated in all cell functions, e.g., the SIX1 pathway is involved in development, the BCL family has a role in DNA repair, the Tp53 and CASP networks are related to apoptosis. The HEarSpike map of hearing and vision shows interactions between proteins expressed both in the ear and in the eye.

AP-1 JUN:FOS activates (+) CD44 by transcription regulation [PMID 9001250]
AP-1 JUN:FOS inhibits (-) SPARC by transcription regulation [PMID 10777211, 11042689]
AP-1 JUN:FOS activates (+) IL10 by transcription regulation [PMID 12649301]
AP-1 JUN:FOS activates (+) ICAM1 by transcription regulation [PMID 11786300, 12506144]
AP-1 JUN:FOS activates (+) CXCL2 by transcription regulation [PMID 14597166]
AP-1 JUN:FOS activates (+) CCL2 by transcription regulation [PMID 14978197, 15022320]
AP-1 JUN:FOS activates (+) IL6 by transcription regulation [PMID 10405202, 11028561, 12626566, 12727841, 19251936]
AP-1 JUN:FOS activates (+) TNF by transcription regulation [PMID 10954918, 11991968]
AP-1 JUN:FOS activates (+) BDNF by transcription regulation [PMID 11925568]
AP-1 JUN:FOS activates (+) IL18 by transcription regulation [PMID 10975835]
AP-1 JUN:FOS activates (+) NOS2 by transcription regulation [PMID 9712833]
AP-1 JUN:FOS inhibits (-) CDKN1A by transcription regulation [PMID 11136975]
MIR29C inhibits (-) SPARC [PMID 18390668]
MIR29C inhibits (-) TDG [PMID 18390668]
MIR29C inhibits (-) CDC42. Luciferase activity assay [PMID 19079265]
MIR29C inhibits (-) PIK3R1. Luciferase activity assay [PMID 19079265]
MIR29C inhibits (-) YY1 [PMID 18977326]
MIR29C inhibits (-) PMP22 [PMID 19170179]
MIR29C inhibits (-) COL1A1 [PMID 18390668]
MIR29C inhibits (-) COL1A2 [PMID 18390668]
NLK inhibits (-) TCF7L2 by phosphorylation [PMID 12901858]
NLK inhibits (-) TCF7L1 by phosphorylation [PMID 12901858]
NLK inhibits (-) TCF7 by phosphorylation [PMID 12901858]
NLK inhibits (-) LEF1 by phosphorylation [PMID 12901858]
NLK inhibits (-) MYB by phosphorylation [PMID 12482967, 15082531]
NLK inhibits (-) TCF-BETA CATENIN by phosphorylation [PMID 12901858]
TCF7L2 activates (+) CTNNB1 by physical interaction [PMID 8757136, 18391971]
TCF7L1 activates (+) CTNNB1 by physical interaction [PMID 8757136, 18391971]
TCF7 activates (+) CTNNB1 by physical interaction [PMID 8757136, 18391971]
LEF1 activates (+) CTNNB1 by physical interaction [PMID 8757136, 18391971]
RAC1 activates (+) PAK3 by physical interaction [PMID 9705280]
RAC1 activates (+) PAK6 by physical interaction [PMID 9705280]
RAC1 activates (+) PAK2 by physical interaction [PMID 9705280]
RAC1 activates (+) PAK1 by physical interaction [PMID 9705280]
RAC1 activates (+) PAK4 by physical interaction [PMID 9705280]
RAC1 activates (+) PAK5 by physical interaction [PMID 9705280]
RAC2 activates (+) PAK3 by physical interaction [PMID 9705280]
RAC2 activates (+) PAK6 by physical interaction [PMID 9705280]
RAC2 activates (+) PAK2 by physical interaction [PMID 9705280]
RAC2 activates (+) PAK1 by physical interaction [PMID 9705280]
RAC2 activates (+) PAK4 by physical interaction [PMID 9705280]
RAC2 activates (+) PAK5 by physical interaction [PMID 9705280]
RAC3 activates (+) PAK3 by physical interaction [PMID 9705280]
RAC3 activates (+) PAK6 by physical interaction [PMID 9705280]
RAC3 activates (+) PAK2 by physical interaction [PMID 9705280]
RAC3 activates (+) PAK1 by physical interaction [PMID 9705280]
RAC3 activates (+) PAK4 by physical interaction [PMID 9705280]
RAC3 activates (+) PAK5 by physical interaction [PMID 9705280]
RHOB activates (+) PAK3 by physical interaction [PMID 9705280]
RHOB activates (+) PAK6 by physical interaction [PMID 9705280]
RHOB activates (+) PAK2 by physical interaction [PMID 9705280]
RHOB activates (+) PAK1 by physical interaction [PMID 9705280]
RHOB activates (+) PAK4 by physical interaction [PMID 9705280]
RHOB activates (+) PAK5 by physical interaction [PMID 9705280]
RHOC activates (+) PAK3 by physical interaction [PMID 9705280]
RHOC activates (+) PAK6 by physical interaction [PMID 9705280]
RHOC activates (+) PAK2 by physical interaction [PMID 9705280]
RHOC activates (+) PAK1 by physical interaction [PMID 9705280]
RHOC activates (+) PAK4 by physical interaction [PMID 9705280]
RHOC activates (+) PAK5 by physical interaction [PMID 9705280]
RHOD activates (+) PAK3 by physical interaction [PMID 9705280]
RHOD activates (+) PAK6 by physical interaction [PMID 9705280]
RHOD activates (+) PAK2 by physical interaction [PMID 9705280]
RHOD activates (+) PAK1 by physical interaction [PMID 9705280]
RHOD activates (+) PAK4 by physical interaction [PMID 9705280]
RHOD activates (+) PAK5 by physical interaction [PMID 9705280]
RHOF activates (+) PAK3 by physical interaction [PMID 9705280]
RHOF activates (+) PAK6 by physical interaction [PMID 9705280]
RHOF activates (+) PAK2 by physical interaction [PMID 9705280]
RHOF activates (+) PAK1 by physical interaction [PMID 9705280]
RHOF activates (+) PAK4 by physical interaction [PMID 9705280]
RHOF activates (+) PAK5 by physical interaction [PMID 9705280]
RHOG activates (+) PAK3 by physical interaction [PMID 9705280]
RHOG activates (+) PAK6 by physical interaction [PMID 9705280]
RHOG activates (+) PAK2 by physical interaction [PMID 9705280]
RHOG activates (+) PAK1 by physical interaction [PMID 9705280]
RHOG activates (+) PAK4 by physical interaction [PMID 9705280]
RHOG activates (+) PAK5 by physical interaction [PMID 9705280]
RHOJ activates (+) PAK3 by physical interaction [PMID 9705280]
RHOJ activates (+) PAK6 by physical interaction [PMID 9705280]
RHOJ activates (+) PAK2 by physical interaction [PMID 9705280]
RHOJ activates (+) PAK1 by physical interaction [PMID 9705280]
RHOJ activates (+) PAK4 by physical interaction [PMID 9705280]
RHOJ activates (+) PAK5 by physical interaction [PMID 9705280]
RHOQ activates (+) PAK3 by physical interaction [PMID 9705280]
RHOQ activates (+) PAK6 by physical interaction [PMID 9705280]
RHOQ activates (+) PAK2 by physical interaction [PMID 9705280]
RHOQ activates (+) PAK1 by physical interaction [PMID 9705280]
RHOQ activates (+) PAK4 by physical interaction [PMID 9705280]
RHOQ activates (+) PAK5 by physical interaction [PMID 9705280]
RHOT2 activates (+) PAK3 by physical interaction [PMID 9705280]
RHOT2 activates (+) PAK6 by physical interaction [PMID 9705280]
RHOT2 activates (+) PAK2 by physical interaction [PMID 9705280]
RHOT2 activates (+) PAK1 by physical interaction [PMID 9705280]
RHOT2 activates (+) PAK4 by physical interaction [PMID 9705280]
RHOT2 activates (+) PAK5 by physical interaction [PMID 9705280]
RHOU activates (+) PAK3 by physical interaction [PMID 9705280]
RHOU activates (+) PAK6 by physical interaction [PMID 9705280]
RHOU activates (+) PAK2 by physical interaction [PMID 9705280]
RHOU activates (+) PAK1 by physical interaction [PMID 9705280]
RHOU activates (+) PAK4 by physical interaction [PMID 9705280]
RHOU activates (+) PAK5 by physical interaction [PMID 9705280]
RHOV activates (+) PAK3 by physical interaction [PMID 9705280]
RHOV activates (+) PAK6 by physical interaction [PMID 9705280]
RHOV activates (+) PAK2 by physical interaction [PMID 9705280]
RHOV activates (+) PAK1 by physical interaction [PMID 9705280]
RHOV activates (+) PAK4 by physical interaction [PMID 9705280]
RHOV activates (+) PAK5 by physical interaction [PMID 9705280]
RND1 activates (+) PAK3 by physical interaction [PMID 9705280]
RND1 activates (+) PAK6 by physical interaction [PMID 9705280]
RND1 activates (+) PAK2 by physical interaction [PMID 9705280]
RND1 activates (+) PAK1 by physical interaction [PMID 9705280]
RND1 activates (+) PAK4 by physical interaction [PMID 9705280]
RND1 activates (+) PAK5 by physical interaction [PMID 9705280]
RND2 activates (+) PAK3 by physical interaction [PMID 9705280]
RND2 activates (+) PAK6 by physical interaction [PMID 9705280]
RND2 activates (+) PAK2 by physical interaction [PMID 9705280]
RND2 activates (+) PAK1 by physical interaction [PMID 9705280]
RND2 activates (+) PAK4 by physical interaction [PMID 9705280]
RND2 activates (+) PAK5 by physical interaction [PMID 9705280]
RND3 activates (+) PAK3 by physical interaction [PMID 9705280]
RND3 activates (+) PAK6 by physical interaction [PMID 9705280]
RND3 activates (+) PAK2 by physical interaction [PMID 9705280]
RND3 activates (+) PAK1 by physical interaction [PMID 9705280]
RND3 activates (+) PAK4 by physical interaction [PMID 9705280]
RND3 activates (+) PAK5 by physical interaction [PMID 9705280]
MIR29A inhibits (-) BACE1 [PMID 18434550]
MIR29A inhibits (-) CDC42. Luciferase activity assay [PMID 19079265]
MIR29A inhibits (-) PIK3R1. Luciferase activity assay [PMID 19079265]
MIR29A inhibits (-) YY1 [PMID 18977326]
MIR29A inhibits (-) PMP22 [PMID 19170179]
MIR29B1 inhibits (-) BACE1 [PMID 18434550]
MIR29B1 inhibits (-) CDC42 [PMID 19079265]
MIR29B1 inhibits (-) PIK3R1 [PMID 19079265]
MIR29B1 inhibits (-) YY1 [PMID 18977326]
MIR29B1 inhibits (-) PMP22 [PMID 19170179]
CREBBP activates (+) TDG by acetylation. TDG acetylation state might regulates switching from its function in transcription to its fuction in repair. In the acetylated state TDG is released from the complex with crebbp and the result is increased in transcription by the crebbp transcription facor. [PMID 17129768]
CREBBP activates (+) MYB by acetylation [PMID 18585056]
CREBBP activates (+) Nuclear factor kappa-B [PMID 12789342]
CREBBP activates (+) HIF1A by physical interaction [PMID 12573436]
TDG activates (+) ESR1 by physical interaction [PMID 17129768]
TDG activates (+) AR by physical interaction [PMID 17129768]
ESR1 inhibits (-) FOXO1 by physical interaction [PMID 18391971]
ESR1 inhibits (-) FOXO3 by physical interaction [PMID 18391971]
ESR1 inhibits (-) FOXO4 by physical interaction [PMID 18391971]
FGF1 activates (+) FGFR3 by physical interaction [PMID 15613447]
FGF1 activates (+) FGFR2 by physical interaction [PMID 15613447]
FGF1 activates (+) FGFR4 by physical interaction [PMID 15613447]
FGF1 activates (+) FGFR1 by physical interaction [PMID 15613447]
FGF2 activates (+) FGFR3 by physical interaction [PMID 15613447]
FGF2 activates (+) FGFR2 by physical interaction [PMID 15613447]
FGF2 activates (+) FGFR4 by physical interaction [PMID 15613447]
FGF2 activates (+) FGFR1 by physical interaction [PMID 15613447]
FGF4 activates (+) FGFR3 by physical interaction [PMID 15613447]
FGF4 activates (+) FGFR2 by physical interaction [PMID 15613447]
FGF4 activates (+) FGFR4 by physical interaction [PMID 15613447]
FGF4 activates (+) FGFR1 by physical interaction [PMID 15613447]
FGF5 activates (+) FGFR3 by physical interaction [PMID 15613447]
FGF5 activates (+) FGFR2 by physical interaction [PMID 15613447]
FGF5 activates (+) FGFR4 by physical interaction [PMID 15613447]
FGF5 activates (+) FGFR1 by physical interaction [PMID 15613447]
FGF6 activates (+) FGFR3 by physical interaction [PMID 15613447]
FGF6 activates (+) FGFR2 by physical interaction [PMID 15613447]
FGF6 activates (+) FGFR4 by physical interaction [PMID 15613447]
FGF6 activates (+) FGFR1 by physical interaction [PMID 15613447]
MIR29B2 inhibits (-) CDC42 [PMID 19079265]
MIR29B2 inhibits (-) PIK3R1 [PMID 19079265]
MIR29B2 inhibits (-) YY1 [PMID 18977326]
MIR29B2 inhibits (-) PMP22 [PMID 19170179]
CDC42 activates (+) PAK3 by physical interaction [PMID 9705280]
CDC42 activates (+) PAK6 by physical interaction [PMID 9705280]
CDC42 activates (+) PAK2 by physical interaction [PMID 9705280]
CDC42 activates (+) PAK1 by physical interaction [PMID 9705280]
CDC42 activates (+) PAK4 by physical interaction [PMID 9705280]
CDC42 activates (+) PAK5 by physical interaction [PMID 9705280]
YY1 regulates (effect not stated) RB1 by physical interaction [PMID 11118439]
NF-Y (trimer) transcription factor inhibits (-) GHR by transcription regulation [PMID 12529387]
NF-Y (trimer) transcription factor activates (+) CDK1 by transcription regulation [PMID 15831478]
NF-Y (trimer) transcription factor activates (+) PCNA by transcription regulation [PMID 17289878]
NF-Y (trimer) transcription factor activates (+) GADD45A by transcription regulation [PMID 14586402]
GHR activates (+) JAK2 by physical interaction [PMID 17312100]
PAX5 activates (+) CD79A by transcription regulation [PMID 15676205]
PAX5 activates (+) CD19 by transcription regulation [PMID 15676205]
PAX5 inhibits (-) PDCD1 by transcription regulation [PMID 15676205]
PAX5 inhibits (-) CSF1R by transcription regulation [PMID 15676205]
STAT1 activates (+) CDKN1B by transcription regulation [PMID 17992189]
STAT1 activates (+) CASP1 by transcription regulation [PMID 17085014, 17339457]
STAT1 activates (+) FAS by transcription regulation [PMID 17992189]
STAT1 inhibits (-) MYC by transcription regulation. Seeminngly a co-repressor. [PMID 10637230]
WNT1 activates (+) JAG1 [PMID 18495817]
WNT1 activates (+) PAX8 [PMID 18495817]
WNT1 activates (+) PAX2 [PMID 18495817]
WNT1 activates (+) DLX5 [PMID 18495817]
BMF inhibits (-) BCL2L1 by physical interaction [PMID 11546872]
BMF inhibits (-) MCL1 by physical interaction [PMID 11546872]
BMF inhibits (-) BCL2 by physical interaction [PMID 11546872]
MIR20A inhibits (-) STAT3 [PMID 19073166]
MIR20A inhibits (-) RUNX1 [PMID 17589498]
MIR20A inhibits (-) CDKN1A [PMID 18212054, 18328430]
NGF activates (+) NTRK3 by physical interaction [PMID 15654083]
NGF activates (+) NTRK1 by physical interaction. Extracted automatically from Kegg XML filespath:hsa04210 [PMID 15654083]
NGF activates (+) NTRK2 by physical interaction [PMID 15654083]
NTF4 activates (+) NTRK3 by physical interaction [PMID 15654083]
NTF4 activates (+) NTRK1 by physical interaction [PMID 15654083]
NTF4 activates (+) NTRK2 by physical interaction [PMID 15654083]
SKP2 activates (+) FOXO1 by ubiquitination [PMID 17522590]
SKP2 activates (+) FOXO3 by ubiquitination [PMID 17522590]
SKP2 activates (+) FOXO4 by ubiquitination [PMID 17522590]
ADGRV1 activates (+) USH2A [PMID 17567809]
ADGRV1 activates (+) WHRN [PMID 17567809]
BCL6 inhibits (-) ATR by transcription regulation [PMID 17558410]
BCL6 inhibits (-) TP53 by transcription regulation [PMID 15577913]
ATR activates (+) H2AX by phosphorylation [PMID 12919958]
ATR activates (+) ATM by phosphorylation. QIN [PMID 17124492]
ATR activates (+) TP53 by phosphorylation. Ser15 Ser18 (Tomimatsu 2007) [PMID 9733514, 9733515, 9843217, 17272272]
GNRH1 activates (+) CAMK2A [PMID 12810529]
GNRH1 activates (+) GNRHR [PMID 4930860]
HRAS activates (+) RAF1 by physical interaction [PMID 9395281]
HRAS activates (+) CDKN2A by transcription regulation [PMID 12209154]
HSP90AA1 activates (+) AKT1 by physical interaction [PMID 15661534]
HSP90AA1 activates (+) AKT1 by physical interaction [PMID 18266962]
HSP90AA1 activates (+) RAF1 by physical interaction [PMID 15661534]
HSP90AA1 activates (+) RAF1 by physical interaction [PMID 18266962]
KRAS activates (+) RAF1 by physical interaction [PMID 9395281]
KRAS activates (+) CDKN2A by transcription regulation [PMID 12209154]
MIR1-1 inhibits (-) HCN2 [PMID 18458081]
MIR1-1 inhibits (-) BDNF [PMID 14697198]
MIR1-2 inhibits (-) HCN2 [PMID 18458081]
MIR1-2 inhibits (-) BDNF [PMID 14697198]
MIR106B inhibits (-) STAT3 [PMID 19073166]
MIR106B inhibits (-) CDKN1A. Luciferase activity assay [PMID 18212054, 18328430]
MIR18A inhibits (-) STAT3 [PMID 19073166]
MIR18A inhibits (-) CDKN1A [PMID 18212054, 18328430]
MIR18B inhibits (-) STAT3 [PMID 19073166]
MIR18B inhibits (-) CDKN1A [PMID 18212054, 18328430]
MIR20B inhibits (-) STAT3 [PMID 19073166]
MIR20B inhibits (-) CDKN1A [PMID 18212054, 18328430]
MIR221 inhibits (-) CDKN1B [PMID 18413744, 18521080]
MIR221 inhibits (-) CDKN1C. activity assay [PMID 18413744, 18521080]
MIR222 inhibits (-) CDKN1B. activity assay [PMID 18413744, 18521080]
MIR222 inhibits (-) CDKN1C. Luciferase activity assay [PMID 18413744, 18521080]
MIR9-1 inhibits (-) PMP22 [PMID 18987208]
MIR9-1 inhibits (-) FOXG1 [PMID 18842901]
MIR9-2 inhibits (-) PMP22 [PMID 18987208]
MIR9-2 inhibits (-) FOXG1 [PMID 18842901]
MIR9-3 inhibits (-) PMP22 [PMID 18987208]
MIR9-3 inhibits (-) FOXG1 [PMID 18842901]
MIR93 inhibits (-) STAT3 [PMID 19073166]
MIR93 inhibits (-) CDKN1A. quantitative RT-PCR [PMID 18212054, 18328430]
NRAS activates (+) RAF1 by physical interaction [PMID 9395281]
NRAS activates (+) CDKN2A by transcription regulation [PMID 12209154]
PROX1 inhibits (-) GFI1 by translational regulation [PMID 18652815]
PROX1 inhibits (-) ATOH1 by transcription regulation [PMID 18652815]
Protein phosphatase 2A inhibits (-) ATM by dephosphorylation [PMID 15510216]
Protein phosphatase 2A activates (+) DAPK1 by dephosphorylation [PMID 18806755]
TUB activates (+) MAPK3 [PMID 19114066]
TUB activates (+) MAPK1 [PMID 19114066]
Ternary Complex Factor activates (+) EGR1 by transcription regulation [PMID 14693367]
Ternary Complex Factor activates (+) FOS by transcription regulation [PMID 14693367]
 activates (+) CASP1 by physical interaction [PMID 12191486]
BIRC2 inhibits (-) CASP3 by physical interaction [PMID 9990849]
BIRC3 inhibits (-) CASP3 by physical interaction [PMID 9990849]
BIRC5 inhibits (-) CASP3 by physical interaction [PMID 9990849]
BIRC6 inhibits (-) CASP3 by physical interaction [PMID 9990849]
BIRC7 inhibits (-) CASP3 by physical interaction [PMID 9990849]
BIRC8 inhibits (-) CASP3 by physical interaction [PMID 9990849]
EGF activates (+) EGFR by physical interaction [PMID 20458382]
EPO-EPOR activates (+) JAK2 by physical interaction [PMID 8343951, 18672044]
JAK2 activates (+) STAT3 by phosphorylation [PMID 12595539]
JAK2 activates (+) EPOR by phosphorylation [PMID 12524467, 18672044]
GLRX activates (+) ACTA1 by s-glutathionylation. Arnon coment: In this system the direction of the reaction that GLRX promote is oposite to its regular deglutatoionylation role [PMID 12556467]
ID1 inhibits (-) ATOH1 by transcription regulation [PMID 16407553]
ID2 inhibits (-) ATOH1 by transcription regulation [PMID 16407553]
MIR101-1 inhibits (-) MCL1 [PMID 19155302]
MIR101-2 inhibits (-) MCL1 [PMID 19155302]
MIR133A1 inhibits (-) HCN2 [PMID 18458081]
MIR133A2 inhibits (-) HCN2 [PMID 18458081]
MIR133B inhibits (-) HCN2 [PMID 18458081]
MIR150 inhibits (-) MYB [PMID 18539114]
MIR155HG inhibits (-) RHOA [PMID 18794355]
RHOA activates (+) PAK3 by physical interaction [PMID 9705280]
RHOA activates (+) PAK6 by physical interaction [PMID 9705280]
RHOA activates (+) PAK2 by physical interaction [PMID 9705280]
RHOA activates (+) PAK1 by physical interaction [PMID 9705280]
RHOA activates (+) PAK4 by physical interaction [PMID 9705280]
RHOA activates (+) PAK5 by physical interaction [PMID 9705280]
PAK3 activates (+) MAP2K6 by phosphorylation [PMID 15968404]
PAK3 activates (+) MAP2K3 by phosphorylation [PMID 15968404]
PAK3 activates (+) MAP2K1 by phosphorylation [PMID 12876277]
PAK6 activates (+) MAP2K6 by phosphorylation [PMID 15968404]
PAK6 activates (+) MAP2K3 by phosphorylation [PMID 15968404]
PAK6 activates (+) MAP2K1 by phosphorylation [PMID 12876277]
PAK2 activates (+) MAP2K6 by phosphorylation [PMID 15968404]
PAK2 activates (+) MAP2K3 by phosphorylation [PMID 15968404]
PAK2 activates (+) MAP2K1 by phosphorylation [PMID 12876277]
PAK1 activates (+) MAP2K6 by phosphorylation [PMID 15968404]
PAK1 activates (+) MAP2K3 by phosphorylation [PMID 15968404]
PAK1 activates (+) MAP2K1 by phosphorylation [PMID 12876277]
PAK4 activates (+) MAP2K6 by phosphorylation [PMID 15968404]
PAK4 activates (+) MAP2K3 by phosphorylation [PMID 15968404]
PAK4 activates (+) MAP2K1 by phosphorylation [PMID 12876277]
PAK5 activates (+) MAP2K6 by phosphorylation [PMID 15968404]
PAK5 activates (+) MAP2K3 by phosphorylation [PMID 15968404]
PAK5 activates (+) MAP2K1 by phosphorylation [PMID 12876277]
MAP2K6 activates (+) MAPK11 by phosphorylation [PMID 11971971]
MAP2K6 activates (+) MAPK12 by phosphorylation [PMID 11971971]
MAP2K6 activates (+) MAPK13 by phosphorylation [PMID 11971971]
MAP2K6 activates (+) MAPK14 by phosphorylation [PMID 11971971]
MAP2K3 activates (+) MAPK11 by phosphorylation [PMID 15778394]
MAP2K3 activates (+) MAPK12 by phosphorylation [PMID 15778394]
MAP2K3 activates (+) MAPK13 by phosphorylation [PMID 15778394]
MAP2K3 activates (+) MAPK14 by phosphorylation [PMID 11426938]
MIR15A inhibits (-) MYB [PMID 18818396]
MYB activates (+) COL1A1 by transcription regulation [PMID 9989795]
MYB activates (+) COL1A2 by transcription regulation [PMID 9989795]
MYB activates (+) GATA3 by transcription regulation [PMID 17641686]
MIR320A inhibits (-) TFRC [PMID 18523662]
MIR433 inhibits (-) FGF20 [PMID 18252210]
FGF20 activates (+) FGFR3 by physical interaction [PMID 15613447]
FGF20 activates (+) FGFR2 by physical interaction [PMID 15613447]
FGF20 activates (+) FGFR4 by physical interaction [PMID 15613447]
FGF20 activates (+) FGFR1 by physical interaction [PMID 15613447]
MIR7-1 inhibits (-) EGFR [PMID 18483236]
MIR7-2 inhibits (-) EGFR [PMID 18483236]
MIR7-3 inhibits (-) EGFR [PMID 18483236]
NAIP inhibits (-) CASP3 by physical interaction [PMID 9990849]
NRG1 activates (+) ERBB2 by physical interaction [PMID 14737100]
PAX6 activates (+) MAF by transcription regulation [PMID 12128206]
MAF activates (+) NFE2L2 by physical interaction [PMID 18694732]
MAF activates (+) IL10 by transcription regulation [PMID 15749884]
NFE2L2 activates (+) HMOX1 by transcription regulation [PMID 18241676, 18535259]
PDGFB activates (+) platelet-derived growth factor receptor by physical interaction [PMID 19931527, 21357737]
PDGFC activates (+) platelet-derived growth factor receptor by physical interaction [PMID 19931527, 21357737]
PDGFD activates (+) platelet-derived growth factor receptor by physical interaction [PMID 19931527, 21357737]
PP1 (Protein Phosphatase 1) inhibits (-) AKT1 by dephosphorylation [PMID 18948619]
SCF-SKP2 ubiquitin ligasse inhibits (-) CDKN1A by ubiquitination [PMID 19231300]
SKP1 inhibits (-) CDKN1B by ubiquitination [PMID 15199159]
TGFA activates (+) EGFR by physical interaction [PMID 12648464]
ZIC1 inhibits (-) ATOH1 by physical interaction [PMID 12642498]
focal adhesion complex inhibits (-) Cell rounding and detachment [PMID 9463408, 10224094, 11447317, 11511102, 11825902]
Nuclear factor kappa-B activates (+) IL10 by transcription regulation [PMID 8704212]
Nuclear factor kappa-B activates (+) ICAM1 by transcription regulation [PMID 7907090]
Nuclear factor kappa-B activates (+) CXCL2 by transcription regulation [PMID 8576166]
Nuclear factor kappa-B activates (+) CCL2 by transcription regulation [PMID 11343293, 12540607, 15081318]
Nuclear factor kappa-B activates (+) IL6 by transcription regulation [PMID 1644898, 2183031, 10501190]
Nuclear factor kappa-B activates (+) TNF by transcription regulation [PMID 1715367, 1916897, 7608567]
Nuclear factor kappa-B activates (+) GADD45B by transcription regulation [PMID 12162804]
Nuclear factor kappa-B activates (+) IL18 by transcription regulation [PMID 11377701, 12684057]
Nuclear factor kappa-B activates (+) BCL2L1 by transcription regulation [PMID 10085086]
Nuclear factor kappa-B activates (+) BCL2 by transcription regulation [PMID 10085086]
Nuclear factor kappa-B activates (+) FAS by transcription regulation [PMID 12761580]
Nuclear factor kappa-B activates (+) NOS2 by transcription regulation [PMID 9712833]
TNF activates (+) BID by physical interaction [PMID 18471544]
MAPK10 activates (+) FOXO1 by phosphorylation [PMID 15917664, 17646672]
MAPK10 activates (+) FOXO3 by phosphorylation [PMID 15917664, 17646672]
MAPK10 activates (+) FOXO4 by phosphorylation [PMID 15917664, 17646672]
MAPK10 activates (+) ATF2 by phosphorylation [PMID 11369511]
MAPK10 activates (+) EGR1 [PMID 11165042]
MAPK10 activates (+) TP53 by phosphorylation [PMID 11283254]
MAPK8 activates (+) FOXO1 by phosphorylation [PMID 15917664, 17646672]

Genes (326): ACTA1, ACTA2, ACTBL2, ACTC1, ACTG1, ACTG2, ADGRV1, AKT1, APC, AR, ATF2, ATM, ATOH1, ATR, BACE1, BAD, BARHL1, BAX, BCL2, BCL2L1, BCL6, BDNF, BID, BIRC2, BIRC3, BIRC5, BIRC6, BIRC7, BIRC8, BLM, BMF, BMP4, CAMK2A, CASP1, CASP3, CASP6, CASP7, CASP8, CASP9, CCL2, CD19, CD44, CD79A, CD79B, CDC42, CDH23, CDK1, CDKN1A, CDKN1B, CDKN1C, CDKN2A, CMKLR2, COL1A1, COL1A2, CREBBP, CSF1R, CTNNB1, CXCL2, DACH1, DACH2, DAPK1, DLX5, DUSP1, E2F1, E2F2, E2F3, EDN1, EGF, EGFR, EGR1, ELK1, EPO, EPOR, ERBB2, ERBB3, ERBB4, ESR1, EYA1, FAS, FBXO2, FGF1, FGF10, FGF2, FGF20, FGF3, FGF4, FGF5, FGF6, FGFR1, FGFR2, FGFR3, FGFR4, FOS, FOXG1, FOXI1, FOXO1, FOXO3, FOXO4, GADD45A, GADD45B, GAPDH, GATA3, GFI1, GHR, GJB2, GJB6, GLRX, GNRH1, GNRHR, GPER1, GSN, H2AX, HCN2, HES5, HIF1A, HMOX1, HMX3, HRAS, HSP90AA1, HSPB1, ICAM1, ID1, ID2, ID3, IGF2, IL10, IL18, IL6, JAG1, JAK2, KAT5, KRAS, LEF1, LFNG, LHX3, MAF, MAGI1, MAP2, MAP2K1, MAP2K2, MAP2K3, MAP2K6, MAPK1, MAPK10, MAPK11, MAPK12, MAPK13, MAPK14, MAPK3, MAPK4, MAPK6, MAPK7, MAPK8, MAPK9, MAPKAPK2, MCL1, MIR1-1, MIR1-2, MIR101-1, MIR101-2, MIR106A, MIR106B, MIR133A1, MIR133A2, MIR133B, MIR150, MIR155HG, MIR15A, MIR17, MIR18A, MIR18B, MIR20A, MIR20B, MIR221, MIR222, MIR29A, MIR29B1, MIR29B2, MIR29C, MIR320A, MIR433, MIR7-1, MIR7-2, MIR7-3, MIR9-1, MIR9-2, MIR9-3, MIR93, MYB, MYC, MYO10, MYO15A, MYO16, MYO18A, MYO18B, MYO19, MYO1A, MYO1B, MYO1C, MYO1D, MYO1E, MYO1F, MYO1G, MYO1H, MYO3A, MYO3B, MYO5A, MYO5B, MYO5C, MYO6, MYO7A, MYO7B, MYO9A, MYO9B, MYOC, MYOCD, MYOD1, MYOG, MYOM1, MYOM2, MYOM3, MYOT, MYOZ1, MYOZ2, MYOZ3, NAIP, NFE2L2, NGF, NLK, NOS2, NOTCH1, NRAS, NRG1, NTF3, NTF4, NTRK1, NTRK2, NTRK3, OAS1, OAS2, OAS3, OASL, OTOF, OTX1, PAK1, PAK2, PAK3, PAK4, PAK5, PAK6, PARP1, PAX1, PAX2, PAX3, PAX4, PAX5, PAX6, PAX7, PAX8, PAX9, PCDH15, PCNA, PDCD1, PDGFA, PDGFB, PDGFC, PDGFD, PIK3R1, PMP22, POU4F3, PROX1, PTK2, RAB8B, RAC1, RAC2, RAC3, RAD51, RAD52, RAF1, RB1, RBPJ, RHOA, RHOB, RHOC, RHOD, RHOF, RHOG, RHOJ, RHOQ, RHOT2, RHOU, RHOV, RND1, RND2, RND3, RPS6KA1, RUNX1, SIX1, SKP1, SKP2, SMAD2, SMAD4, SNAP25, SOX2, SPARC, STAT1, STAT3, TCF7, TCF7L1, TCF7L2, TDG, TFRC, TGFA, TIMP1, TNF, TP53, TUB, USH1C, USH1G, USH2A, VDR, WHRN, WNT1, XIAP, YY1, ZIC1